Reaction: alpha-lactose (MNXM1104434) + beta-D-galactosyl-(1->3)-N-acetyl-D-glucosamine (MNXM1106995) = beta-D-Gal-(1->3)-beta-D-GlcNAc-(1->3)-beta-D-Gal-(1->4)-D-Glc (MNXM733643) + H2O (WATER)
Mass and charge balanced.
Compounds:
- alpha-lactose (MNXM1104434; chebi:36219), C12H22O11, charge 0, SMILES OC[C@H]1O[C@@H](O[C@H]2[C@H](O)[C@@H](O)[C@@H](O)O[C@@H]2CO)[C@H](O)[C@@H](O)[C@H]1O
- beta-D-galactosyl-(1->3)-N-acetyl-D-glucosamine (MNXM1106995; chebi:27707), C14H25NO11, charge 0, SMILES CC(=O)N[C@H]1C(O)O[C@H](CO)[C@@H](O)[C@@H]1O[C@@H]1O[C@H](CO)[C@H](O)[C@H](O)[C@H]1O
- beta-D-Gal-(1->3)-beta-D-GlcNAc-(1->3)-beta-D-Gal-(1->4)-D-Glc (MNXM733643; chebi:30248), C26H45NO21, charge 0, SMILES CC(=O)N[C@H]1[C@H](O[C@H]2[C@@H](O)[C@@H](CO)O[C@@H](O[C@H]3[C@H](O)[C@@H](O)C(O)O[C@@H]3CO)[C@@H]2O)O[C@H](CO)[C@@H](O)[C@@H]1O[C@@H]1O[C@H](CO)[C@H](O)[C@H](O)[C@H]1O
- H2O (WATER; mnx:WATER), H2O, charge 0, SMILES [H]O[H]

The same reaction in each source database:
- ModelSEED: H2O + Lacto-N-tetraose = LACT + Lacto-N-biose

Names: lacto-N-tetraose lacto-N-biosylhydrolase; lacto-N-biosidase
EC numbers: 3.2.1.140 (lacto-N-biosidase)
Source identifiers: ModelSEED rxn39487
MetaNetX MNXR190011
